Organism: Homo sapiens

Subunits:
Conserved oligomeric Golgi complex subunit 5 (COG5, UniProt Q9UP83). Required for normal Golgi function.
Conserved oligomeric Golgi complex subunit 6 (COG6, UniProt Q9Y2V7). Required for normal Golgi function.
Conserved oligomeric Golgi complex subunit 7 (COG7, UniProt P83436). Required for normal Golgi function.

Enzyme or complex: Ternary COG subcomplex